# FBP2
Type: protein
Organism: Homo sapiens
Identifier: O00757
Protein name: Fructose-1,6-bisphosphatase isozyme 2

Targets:
FBP2 up-regulates the quantity of β-D-fructose 6-phosphate (small molecule) by chemical modification. PMID 30616754
FBP2 down-regulates the quantity of beta-D-fructofuranose 1,6-bisphosphate(4-) (small molecule) by chemical modification. PMID 30616754